MNXR109168: 22beta-hydroxycholesterol:oxygen oxidoreductase (side-chain-cleaving)

Reaction: 2 an oxidized adrenodoxin (MNXM1195) + (20R,22R)-20,22-dihydroxycholesterol (MNXM1200) + H2O (WATER) = 2 H(+) (MNXM1) + O2 (MNXM735438) + 2 a reduced  adrenodoxin (MNXM804) + (22R)-hydroxycholesterol (MNXM90173)
Mass and charge balanced.
Compounds:
- an oxidized adrenodoxin (MNXM1195; metacycM:Oxidized-adrenal-ferredoxins), Fe2S2*8, charge 2, SMILES [*][*][Fe+3]1([*][*])[S-2][Fe+3]([*][*])([*][*])[S-2]1
- (20R,22R)-20,22-dihydroxycholesterol (MNXM1200; chebi:1294), C27H46O3, charge 0, SMILES CC(C)CC[C@@H](O)[C@](C)(O)[C@H]1CC[C@H]2[C@@H]3CC=C4C[C@@H](O)CC[C@]4(C)[C@H]3CC[C@]12C
- H2O (WATER; mnx:WATER), H2O, charge 0, SMILES [H]O[H]
- H(+) (MNXM1; mnx:PROTON), H, charge 1, SMILES [H+]
- O2 (MNXM735438; chebi:15379), O2, charge 0, SMILES O=O
- a reduced  adrenodoxin (MNXM804; metacycM:Reduced-adrenal-ferredoxins), Fe2S2*8, charge 1, SMILES [*][*][Fe+2]1([*][*])[S-2][Fe+3]([*][*])([*][*])[S-2]1
- (22R)-hydroxycholesterol (MNXM90173; chebi:67237), C27H46O2, charge 0, SMILES CC(C)CC[C@@H](O)[C@@H](C)[C@H]1CC[C@H]2[C@@H]3CC=C4C[C@@H](O)CC[C@]4(C)[C@H]3CC[C@]12C
EC numbers: 1.14.15.6 (cholesterol monooxygenase (side-chain-cleaving))

The same reaction in each source database:
- KEGG R04855 (22beta-hydroxycholesterol:oxygen oxidoreductase (side-chain-cleaving)): 22(R)-Hydroxycholesterol + Oxygen + 2 Reduced adrenal ferredoxin + 2 H+ <=> 20alpha,22beta-Dihydroxycholesterol + H2O + 2 Oxidized adrenal ferredoxin
- MetaCyc RXN66-338 (22-beta-hydroxycholesterol 20-alpha-hydroxylation): (22R)-22-hydroxycholesterol + dioxygen + 2 a reduced  adrenodoxin + 2 H+ => (20R,22R)-dihydroxycholesterol + H2O + 2 an oxidized adrenodoxin
- ModelSEED rxn11628 (22beta-Hydroxycholesterol:oxygen oxidoreductase (side-chain-cleaving); R04855): O2 + 2 H+ + 22beta-Hydroxycholesterol + 2 Reduced adrenodoxin = H2O + 20alpha,22beta-Dihydroxycholesterol + 2 Oxidized adrenodoxin
- ModelSEED rxn44534 (22-beta-hydroxycholesterol 20-alpha-hydroxylation): O2 + 2 H+ + 22beta-Hydroxycholesterol + 2 Reduced-adrenal-ferredoxins = H2O + 20alpha,22beta-Dihydroxycholesterol + 2 Oxidized-adrenal-ferredoxins
